Organism: Homo sapiens

Complexes listed under this subunit:
- [this subunit] x2 [PDB; PDB:6fzt]

Subunit: SMAD9